Pathway: polypeptide chain elongation
Organism: Escherichia coli (strain SMS-3-5 / SECEC)

Class: Protein biosynthesis

Member: Elongation factor P, gene efp (EcSMS35_4616), UniProt B1LQG8
  Location: Cytoplasm
  Function: Involved in peptide bond synthesis. Alleviates ribosome stalling that occurs when 3 or more consecutive Pro residues or the sequence PPG is present in a protein, possibly by augmenting the peptidyl transferase activity of the ribosome. Modification of Lys-34 is required for alleviation.
  Evidence for the pathway: by sequence model
Member: Elongation factor protein EfpL, gene efpL (EcSMS35_2320), UniProt B1LKS0
  Location: Cytoplasm
  Function: Involved in peptide bond synthesis. Alleviates ribosome stalling at di-proline-containing sequences; in rare cases stalled nascent peptides lacking di-Pro can also be rescued.
  Evidence for the pathway: by sequence model
